(GlcA)2 (GlcNAc)2 (S)2
KEGG glycan G13038

## Properties
  Mass: 936.8
  Composition: (GlcA)2 (GlcNAc)2 (S)2

## Reactions
  Acetyl-CoA + G13037 <=> CoA + G13038 (R07815, EC 2.3.1.78)
  G13038 + H2O <=> G13039 + N-Acetyl-D-glucosamine (R07816, EC 3.2.1.50)

## Pathways
  Glycosaminoglycan degradation (map00531)
  Metabolic pathways (map01100)

## Modules
  Heparan sulfate degradation (M00078)

## Cross-references
  GlyTouCan: G21590TY
  JCGGDB: JCGG-STR016154
